Possible Homo sapiens genes, matched automatically to the figure's text: EGFR, PI3, PC, PDK1, MTOR, BAD

Caption: The EGFR signalling pathway in lipid rafts. See text for description of the pathway. The PLD shown here is PLD-2, which is activated directly by the EGFR. It must be also emphasised that at least three steps contribute to activation of Akt: (i) binding of PIP3/PI(3,4)P2 to its Pleckstrin Homology domain; (ii) phosphorylation on Thr308 by PDK1; and (iii) phosphorylation on Ser473. PLD: phospholipase D; PA: phosphatidic acid; PC: phosphatidylcholine; mTOR: mammalian target of rapamycin; EGFR: epidermal growth factor receptor; FKHR: Forkhead Box, subgroup O, transcription factors; CREB: cAMP response element binding protein; PDK1: 3-phosphoinositide-dependent kinase-1; PI3K: phosphatidylinositol 3-kinase; PIP2: phosphatidylinositol-4,5-bisphosphate; PI(3,4)P2: phosphatidylinositol-3,4-bisphosphate; PIP3: phosphatidylinositol-3,4,5,-trisphosphate; S6K1: ribosomal protein S6 kinase 1.
Paper: Lipid Rafts and Caveolae in Signaling by Growth Factor Receptors. Angela de Laurentiis, et al. Open Biochem J. 2007;1:12-32. PMC2570545, F2
Pathway figure: EGFR signalling pathway in lipid rafts
